ERH: innate immunity interactions
Curated in InnateDB. Organism: Homo sapiens.

BMI1 interacts with ERH (physical association). coimmunoprecipitation, epithelial cell, prostate gland, PMID 24457600; affinity chromatography technology, PMID 24457600
EED interacts with ERH (physical association). anti bait coimmunoprecipitation, epithelial cell, prostate gland, PMID 24457600; affinity chromatography technology, PMID 24457600
EZH2 interacts with ERH (physical association). anti bait coimmunoprecipitation, epithelial cell, prostate gland, PMID 24457600; affinity chromatography technology, PMID 24457600
RNF2 interacts with ERH (physical association). anti bait coimmunoprecipitation, epithelial cell, prostate gland, PMID 24457600; affinity chromatography technology, PMID 24457600
SUZ12 interacts with ERH (physical association). anti bait coimmunoprecipitation, epithelial cell, prostate gland, PMID 24457600; affinity chromatography technology, PMID 24457600